Ligand: bag-1
Type: synthetic organic

Targets:
BB3 receptor [BRS3] (agonist, selective; pIC50 7.7; human; PMID 20096642)
BB3 receptor [Brs3] (agonist, full agonist; pIC50 8.6; rat; PMID 20096642)
BB3 receptor [Brs3] (agonist, full agonist; pIC50 8.2; mouse; PMID 20096642)